EC 1.1.3.49: (R)-mandelonitrile oxidase

Class: Oxidoreductases (EC 1.-.-.-) > Acting on the CH-OH group of donors (EC 1.1.-.-) > With oxygen as acceptor (EC 1.1.3.-)
Reaction catalysed:
- (R)-mandelonitrile + O2 = benzoyl cyanide + H2O2
Rhea reactions: (R)-mandelonitrile + O2 = benzoyl cyanide + H2O2 (RHEA:50360)
Comments:
- The enzyme, characterized from the millipede Chamberlinius hualienensis, is segregated from its substrate, which is contained in special sacs.
- The sacs are ruptured during defensive behavior, allowing the enzyme and substrate to mix in special reaction chambers leading to production of the defensive chemical benzoyl cyanide.
